1-Methyl-4-phenyl-1,2,3,6-tetrahydropyridine (part 7 of 8)
Mus musculus, Comparative Toxicogenomics Database, MeSH D015632

- geraniol inhibits the reaction [[1-Methyl-4-phenyl-1,2,3,6-tetrahydropyridine results in increased dopamine metabolic process] which results in decreased abundance of 3,4-Dihydroxyphenylacetic Acid], in Substantia Nigra (PMID 24103762)
- geraniol inhibits the reaction [[1-Methyl-4-phenyl-1,2,3,6-tetrahydropyridine results in increased dopamine metabolic process] which results in decreased abundance of Dopamine], in Corpus Striatum (PMID 23943375)
- geraniol inhibits the reaction [[1-Methyl-4-phenyl-1,2,3,6-tetrahydropyridine results in increased dopamine metabolic process] which results in decreased abundance of Dopamine], in Substantia Nigra (PMID 24103762)
- geraniol inhibits the reaction [[1-Methyl-4-phenyl-1,2,3,6-tetrahydropyridine results in increased dopamine metabolic process] which results in decreased abundance of Homovanillic Acid], in Corpus Striatum (PMID 23943375)
- geraniol inhibits the reaction [[1-Methyl-4-phenyl-1,2,3,6-tetrahydropyridine results in increased dopamine metabolic process] which results in decreased abundance of Homovanillic Acid], in Substantia Nigra (PMID 24103762)
- HOTAIR affects the reaction [[1-Methyl-4-phenyl-1,2,3,6-tetrahydropyridine affects dopamine metabolic process] which results in decreased abundance of Dopamine], in Substantia Nigra (PMID 32968928)
- Levodopa inhibits the reaction [[1-Methyl-4-phenyl-1,2,3,6-tetrahydropyridine affects dopamine metabolic process] which results in decreased abundance of Dopamine], in Hippocampus (PMID 33368846)
- 1-Methyl-4-phenyl-1,2,3,6-tetrahydropyridine results in decreased exploration behavior (PMID 33472166)
- STUB1 protein inhibits the reaction [1-Methyl-4-phenyl-1,2,3,6-tetrahydropyridine results in decreased exploration behavior] (PMID 33472166)
- 1,2-Dihydroxybenzene-3,5-Disulfonic Acid Disodium Salt inhibits the reaction [[1-Methyl-4-phenyl-1,2,3,6-tetrahydropyridine affects gamma-aminobutyric acid metabolic process] which results in decreased abundance of gamma-Aminobutyric Acid], in Hippocampus (PMID 33368846)
- 1-Methyl-4-phenyl-1,2,3,6-tetrahydropyridine affects gamma-aminobutyric acid metabolic process, in Hippocampus (PMID 33368846)
- [1-Methyl-4-phenyl-1,2,3,6-tetrahydropyridine affects gamma-aminobutyric acid metabolic process] which results in decreased abundance of gamma-Aminobutyric Acid, in Hippocampus (PMID 33368846)
- Levodopa inhibits the reaction [[1-Methyl-4-phenyl-1,2,3,6-tetrahydropyridine affects gamma-aminobutyric acid metabolic process] which results in decreased abundance of gamma-Aminobutyric Acid], in Hippocampus (PMID 33368846)
- IKBKB gene mutant form inhibits the reaction [[manganese chloride results in increased abundance of Manganese] promotes the reaction [1-Methyl-4-phenyl-1,2,3,6-tetrahydropyridine results in increased glial cell activation]], in Neostriatum, Neuroglia (PMID 32692843)
- IKBKB gene mutant form inhibits the reaction [[manganese chloride results in increased abundance of Manganese] promotes the reaction [1-Methyl-4-phenyl-1,2,3,6-tetrahydropyridine results in increased glial cell activation]], in Globus Pallidus, Neuroglia (PMID 32692843)
- [manganese chloride results in increased abundance of Manganese] promotes the reaction [1-Methyl-4-phenyl-1,2,3,6-tetrahydropyridine results in increased glial cell activation], in Neostriatum, Neuroglia (PMID 32692843)
- [manganese chloride results in increased abundance of Manganese] promotes the reaction [1-Methyl-4-phenyl-1,2,3,6-tetrahydropyridine results in increased glial cell activation], in Globus Pallidus, Neuroglia (PMID 32692843)
- 1-Methyl-4-phenyl-1,2,3,6-tetrahydropyridine affects glutathione metabolic process, in Brain (PMID 36435477)
- [1-Methyl-4-phenyl-1,2,3,6-tetrahydropyridine affects glutathione metabolic process] which results in decreased abundance of Glutathione, in Brain (PMID 36435477)
- [1-Methyl-4-phenyl-1,2,3,6-tetrahydropyridine results in decreased glutathione metabolic process] which results in decreased abundance of Glutathione, in Corpus Striatum (PMID 27235848)
- 1-Methyl-4-phenyl-1,2,3,6-tetrahydropyridine results in increased glutathione metabolic process, in Corpus Striatum (PMID 23943375)
- [1-Methyl-4-phenyl-1,2,3,6-tetrahydropyridine results in increased glutathione metabolic process] which results in decreased abundance of Glutathione, in Corpus Striatum (PMID 23943375)
- 3-(1-azepanylsulfonyl)-N-(3-bromphenyl)benzamide inhibits the reaction [[1-Methyl-4-phenyl-1,2,3,6-tetrahydropyridine results in decreased glutathione metabolic process] which results in decreased abundance of Glutathione], in Corpus Striatum (PMID 27235848)
- 3-Hydroxybutyric Acid inhibits the reaction [[1-Methyl-4-phenyl-1,2,3,6-tetrahydropyridine affects glutathione metabolic process] which results in decreased abundance of Glutathione], in Brain (PMID 36435477)
- ferrostatin-1 inhibits the reaction [[1-Methyl-4-phenyl-1,2,3,6-tetrahydropyridine affects glutathione metabolic process] which results in decreased abundance of Glutathione], in Brain (PMID 36435477)
- geraniol inhibits the reaction [1-Methyl-4-phenyl-1,2,3,6-tetrahydropyridine results in increased glutathione metabolic process], in Corpus Striatum (PMID 23943375)
- geraniol inhibits the reaction [[1-Methyl-4-phenyl-1,2,3,6-tetrahydropyridine results in increased glutathione metabolic process] which results in decreased abundance of Glutathione], in Corpus Striatum (PMID 23943375)
- geraniol inhibits the reaction [[Probenecid co-treated with 1-Methyl-4-phenyl-1,2,3,6-tetrahydropyridine] results in decreased glutathione peroxidase activity], in Brain (PMID 24768735)
- [Probenecid co-treated with 1-Methyl-4-phenyl-1,2,3,6-tetrahydropyridine] results in decreased glutathione peroxidase activity, in Brain (PMID 24768735)
- [1-Methyl-4-phenyl-1,2,3,6-tetrahydropyridine results in increased negative regulation of blood-brain barrier permeability] which results in increased helper T cell extravasation, in Mesencephalon, Blood-Brain Barrier (PMID 31351185)
- [[1-Methyl-4-phenyl-1,2,3,6-tetrahydropyridine results in increased negative regulation of blood-brain barrier permeability] which results in increased helper T cell extravasation] which results in increased susceptibility to 1-Methyl-4-phenyl-1,2,3,6-tetrahydropyridine, in Mesencephalon, Blood-Brain Barrier (PMID 31351185)
- [[1-Methyl-4-phenyl-1,2,3,6-tetrahydropyridine results in increased negative regulation of blood-brain barrier permeability] which results in increased helper T cell extravasation] which results in increased susceptibility to 1-Methyl-4-phenyl-1,2,3,6-tetrahydropyridine, in Pars Compacta, Dopaminergic Neurons (PMID 31351185)
- 1-Methyl-4-phenyl-1,2,3,6-tetrahydropyridine results in increased histamine biosynthetic process, in Substantia Nigra (PMID 30195017)
- TGM2 protein affects the reaction [1-Methyl-4-phenyl-1,2,3,6-tetrahydropyridine results in increased histamine biosynthetic process], in Substantia Nigra (PMID 30195017)
- 1-Methyl-4-phenyl-1,2,3,6-tetrahydropyridine results in increased hydrogen peroxide biosynthetic process, in Mesencephalon (PMID 22891246)
- bis(3)-cognitin inhibits the reaction [1-Methyl-4-phenyl-1,2,3,6-tetrahydropyridine results in increased hydrogen peroxide biosynthetic process], in Mesencephalon (PMID 22891246)
- 1-Methyl-4-phenyl-1,2,3,6-tetrahydropyridine results in increased inflammatory response, in Mesencephalon (PMID 37741537)
- 1-Methyl-4-phenyl-1,2,3,6-tetrahydropyridine results in increased inflammatory response, in Substantia Nigra (PMID 38629493)
- [1-Methyl-4-phenyl-1,2,3,6-tetrahydropyridine results in increased microglial cell activation] which results in increased inflammatory response, in Mesencephalon, Microglia (PMID 37741537)
- sophoricoside inhibits the reaction [1-Methyl-4-phenyl-1,2,3,6-tetrahydropyridine results in increased inflammatory response], in Mesencephalon (PMID 37741537)
- sophoricoside inhibits the reaction [[1-Methyl-4-phenyl-1,2,3,6-tetrahydropyridine results in increased microglial cell activation] which results in increased inflammatory response], in Mesencephalon, Microglia (PMID 37741537)
- Vincamine inhibits the reaction [1-Methyl-4-phenyl-1,2,3,6-tetrahydropyridine results in increased inflammatory response], in Substantia Nigra (PMID 38629493)
- 1-Methyl-4-phenyl-1,2,3,6-tetrahydropyridine affects iron ion homeostasis, in Brain (PMID 36435477)
- [1-Methyl-4-phenyl-1,2,3,6-tetrahydropyridine affects iron ion homeostasis] which results in increased abundance of Iron, in Brain (PMID 36435477)
- 1-Methyl-4-phenyl-1,2,3,6-tetrahydropyridine results in decreased large intestinal transit, in Colon (PMID 31187328)
- 1-Methyl-4-phenyl-1,2,3,6-tetrahydropyridine results in increased leukotriene biosynthetic process, in Substantia Nigra (PMID 30195017)
- TGM2 protein affects the reaction [1-Methyl-4-phenyl-1,2,3,6-tetrahydropyridine results in increased leukotriene biosynthetic process], in Substantia Nigra (PMID 30195017)
- 1,2-Dihydroxybenzene-3,5-Disulfonic Acid Disodium Salt inhibits the reaction [[1-Methyl-4-phenyl-1,2,3,6-tetrahydropyridine affects lipid catabolic process] which results in increased abundance of Malondialdehyde], in Hippocampus (PMID 33368846)
- 1-Methyl-4-phenyl-1,2,3,6-tetrahydropyridine affects lipid catabolic process, in Corpus Striatum (PMID 28092019)
- 1-Methyl-4-phenyl-1,2,3,6-tetrahydropyridine affects lipid catabolic process, in Substantia Nigra (PMID 28092019)
- 1-Methyl-4-phenyl-1,2,3,6-tetrahydropyridine affects lipid catabolic process, in Hippocampus (PMID 33368846)
- [1-Methyl-4-phenyl-1,2,3,6-tetrahydropyridine affects lipid catabolic process] which results in increased abundance of Malondialdehyde, in Hippocampus (PMID 33368846)
- [1-Methyl-4-phenyl-1,2,3,6-tetrahydropyridine affects lipid catabolic process] which results in increased abundance of Thiobarbituric Acid Reactive Substances, in Corpus Striatum (PMID 28092019)
- [1-Methyl-4-phenyl-1,2,3,6-tetrahydropyridine affects lipid catabolic process] which results in increased abundance of Thiobarbituric Acid Reactive Substances, in Substantia Nigra (PMID 28092019)
- (3R)-((2,3-dihydro-5-methyl-3-((4-morpholinyl)methyl)pyrrolo-(1,2,3-de)-1,4-benzoxazin-6-yl)(1-naphthalenyl))methanone inhibits the reaction [[1-Methyl-4-phenyl-1,2,3,6-tetrahydropyridine affects lipid catabolic process] which results in increased abundance of Thiobarbituric Acid Reactive Substances], in Corpus Striatum (PMID 28092019)
- (3R)-((2,3-dihydro-5-methyl-3-((4-morpholinyl)methyl)pyrrolo-(1,2,3-de)-1,4-benzoxazin-6-yl)(1-naphthalenyl))methanone inhibits the reaction [[1-Methyl-4-phenyl-1,2,3,6-tetrahydropyridine affects lipid catabolic process] which results in increased abundance of Thiobarbituric Acid Reactive Substances], in Substantia Nigra (PMID 28092019)
- cyclohexyl carbamic acid 3'-carbamoylbiphenyl-3-yl ester inhibits the reaction [[1-Methyl-4-phenyl-1,2,3,6-tetrahydropyridine affects lipid catabolic process] which results in increased abundance of Thiobarbituric Acid Reactive Substances], in Corpus Striatum (PMID 28092019)
- Levodopa inhibits the reaction [[1-Methyl-4-phenyl-1,2,3,6-tetrahydropyridine affects lipid catabolic process] which results in increased abundance of Malondialdehyde], in Hippocampus (PMID 33368846)
- 1-Methyl-4-phenyl-1,2,3,6-tetrahydropyridine results in increased lipid oxidation, in Corpus Striatum (PMID 23943375)
- 1-Methyl-4-phenyl-1,2,3,6-tetrahydropyridine results in increased lipid oxidation, in Brain (PMID 36435477)
- [1-Methyl-4-phenyl-1,2,3,6-tetrahydropyridine results in increased lipid oxidation] which results in increased abundance of Malondialdehyde, in Corpus Striatum (PMID 23943375)
- [1-Methyl-4-phenyl-1,2,3,6-tetrahydropyridine results in increased lipid oxidation] which results in increased abundance of Malondialdehyde, in Brain (PMID 36435477)
- 3-Hydroxybutyric Acid inhibits the reaction [[1-Methyl-4-phenyl-1,2,3,6-tetrahydropyridine results in increased lipid oxidation] which results in increased abundance of Malondialdehyde], in Brain, Neurons (PMID 36435477)
- ferrostatin-1 inhibits the reaction [[1-Methyl-4-phenyl-1,2,3,6-tetrahydropyridine results in increased lipid oxidation] which results in increased abundance of Malondialdehyde], in Brain (PMID 36435477)
- geraniol inhibits the reaction [1-Methyl-4-phenyl-1,2,3,6-tetrahydropyridine results in increased lipid oxidation], in Corpus Striatum (PMID 23943375)
- geraniol inhibits the reaction [[1-Methyl-4-phenyl-1,2,3,6-tetrahydropyridine results in increased lipid oxidation] which results in increased abundance of Malondialdehyde], in Corpus Striatum (PMID 23943375)
- 1-Methyl-4-phenyl-1,2,3,6-tetrahydropyridine results in decreased locomotion (PMID 24140863)
- 1,2-Dihydroxybenzene-3,5-Disulfonic Acid Disodium Salt inhibits the reaction [1-Methyl-4-phenyl-1,2,3,6-tetrahydropyridine results in decreased locomotion involved in locomotory behavior] (PMID 33368846)
- 1-Methyl-4-phenyl-1,2,3,6-tetrahydropyridine affects locomotion involved in locomotory behavior (PMID 27044752, 28978077)
- 1-Methyl-4-phenyl-1,2,3,6-tetrahydropyridine results in decreased locomotion involved in locomotory behavior (PMID 28092019, 33368846, 36435477)
- 3-Hydroxybutyric Acid inhibits the reaction [1-Methyl-4-phenyl-1,2,3,6-tetrahydropyridine results in decreased locomotion involved in locomotory behavior] (PMID 36435477)
- (3R)-((2,3-dihydro-5-methyl-3-((4-morpholinyl)methyl)pyrrolo-(1,2,3-de)-1,4-benzoxazin-6-yl)(1-naphthalenyl))methanone inhibits the reaction [1-Methyl-4-phenyl-1,2,3,6-tetrahydropyridine results in decreased locomotion involved in locomotory behavior] (PMID 28092019)
- AM 1241 inhibits the reaction [1-Methyl-4-phenyl-1,2,3,6-tetrahydropyridine affects locomotion involved in locomotory behavior] (PMID 28978077)
- CSF3 protein inhibits the reaction [1-Methyl-4-phenyl-1,2,3,6-tetrahydropyridine affects locomotion involved in locomotory behavior] (PMID 27044752)
- cyclohexyl carbamic acid 3'-carbamoylbiphenyl-3-yl ester inhibits the reaction [1-Methyl-4-phenyl-1,2,3,6-tetrahydropyridine results in decreased locomotion involved in locomotory behavior] (PMID 28092019)
- ferrostatin-1 inhibits the reaction [1-Methyl-4-phenyl-1,2,3,6-tetrahydropyridine results in decreased locomotion involved in locomotory behavior] (PMID 36435477)
- Levodopa inhibits the reaction [1-Methyl-4-phenyl-1,2,3,6-tetrahydropyridine results in decreased locomotion involved in locomotory behavior] (PMID 33368846)
- Vincamine inhibits the reaction [1-Methyl-4-phenyl-1,2,3,6-tetrahydropyridine results in decreased locomotion involved in locomotory behavior] (PMID 38629493)
- 1,1-bis(3'-indolyl)-1-(4-chlorophenyl)methane inhibits the reaction [[1-Methyl-4-phenyl-1,2,3,6-tetrahydropyridine co-treated with Probenecid] results in decreased locomotory behavior] (PMID 25406165)
- 1,1-bis(3'-indolyl)-1-(p-anisyl)methane inhibits the reaction [[1-Methyl-4-phenyl-1,2,3,6-tetrahydropyridine co-treated with Probenecid] results in decreased locomotory behavior] (PMID 25406165)
- [1-Methyl-4-phenyl-1,2,3,6-tetrahydropyridine co-treated with Probenecid] results in decreased locomotory behavior (PMID 25406165)
- IKBKB gene mutant form inhibits the reaction [[manganese chloride results in increased abundance of Manganese] promotes the reaction [1-Methyl-4-phenyl-1,2,3,6-tetrahydropyridine affects locomotory behavior]], in Brain (PMID 32692843)
- [manganese chloride results in increased abundance of Manganese] promotes the reaction [1-Methyl-4-phenyl-1,2,3,6-tetrahydropyridine affects locomotory behavior], in Brain (PMID 32692843)
- 1-Methyl-4-phenyl-1,2,3,6-tetrahydropyridine results in decreased locomotory exploration behavior (PMID 37741537)
- sophoricoside inhibits the reaction [1-Methyl-4-phenyl-1,2,3,6-tetrahydropyridine results in decreased locomotory exploration behavior] (PMID 37741537)
- 1-Methyl-4-phenyl-1,2,3,6-tetrahydropyridine results in decreased lymphocyte homeostasis, in Blood (PMID 34808223)
- 1-Methyl-4-phenyl-1,2,3,6-tetrahydropyridine results in increased mast cell proliferation, in Substantia Nigra (PMID 30195017)
- TGM2 protein affects the reaction [1-Methyl-4-phenyl-1,2,3,6-tetrahydropyridine results in increased mast cell proliferation], in Substantia Nigra (PMID 30195017)
- 1-Methyl-4-phenyl-1,2,3,6-tetrahydropyridine results in increased membrane lipid catabolic process, in Brain (PMID 19476553)
- [coenzyme Q10 co-treated with Creatine] inhibits the reaction [1-Methyl-4-phenyl-1,2,3,6-tetrahydropyridine results in increased membrane lipid catabolic process], in Brain (PMID 19476553)
- coenzyme Q10 inhibits the reaction [1-Methyl-4-phenyl-1,2,3,6-tetrahydropyridine results in increased membrane lipid catabolic process], in Brain (PMID 19476553)
- Creatine inhibits the reaction [1-Methyl-4-phenyl-1,2,3,6-tetrahydropyridine results in increased membrane lipid catabolic process], in Brain (PMID 19476553)
- 1-Methyl-4-phenyl-1,2,3,6-tetrahydropyridine results in increased mesenchymal stem cell migration, in Substantia Nigra (PMID 30195017)
- TGM2 protein affects the reaction [1-Methyl-4-phenyl-1,2,3,6-tetrahydropyridine results in increased mesenchymal stem cell migration], in Substantia Nigra (PMID 30195017)
- 1-Methyl-4-phenyl-1,2,3,6-tetrahydropyridine results in increased microglial cell activation, in Microglia, Cells (PMID 22746536)
- 1-Methyl-4-phenyl-1,2,3,6-tetrahydropyridine results in increased microglial cell activation, in Brain, Microglia (PMID 24991814)
- 1-Methyl-4-phenyl-1,2,3,6-tetrahydropyridine results in increased microglial cell activation, in Mesencephalon, Microglia (PMID 37741537)
- 1-Methyl-4-phenyl-1,2,3,6-tetrahydropyridine results in increased microglial cell activation, in Substantia Nigra, Microglia (PMID 38629493)
- [1-Methyl-4-phenyl-1,2,3,6-tetrahydropyridine results in increased microglial cell activation] which results in increased expression of IBA1 protein, in Substantia Nigra, Microglia (PMID 38629493)
- 2-cyano-3,12-dioxooleana-1,9(11)-dien-28-oic acid ethyl amide inhibits the reaction [1-Methyl-4-phenyl-1,2,3,6-tetrahydropyridine results in increased microglial cell activation], in Microglia, Cells (PMID 22746536)
- (2-cyano-3,12-dioxooleana-1,9-dien-28-oic acid) trifluoroethylamide inhibits the reaction [1-Methyl-4-phenyl-1,2,3,6-tetrahydropyridine results in increased microglial cell activation], in Microglia, Cells (PMID 22746536)
- [Probenecid co-treated with 1-Methyl-4-phenyl-1,2,3,6-tetrahydropyridine] results in increased microglial cell activation, in Putamen (PMID 25064079)
- [Probenecid co-treated with 1-Methyl-4-phenyl-1,2,3,6-tetrahydropyridine] results in increased microglial cell activation, in Pars Compacta (PMID 25064079)
- salvianolic acid B inhibits the reaction [1-Methyl-4-phenyl-1,2,3,6-tetrahydropyridine results in increased microglial cell activation], in Brain, Microglia (PMID 24991814)
- sophoricoside inhibits the reaction [1-Methyl-4-phenyl-1,2,3,6-tetrahydropyridine results in increased microglial cell activation], in Mesencephalon, Microglia (PMID 37741537)
- Trehalose inhibits the reaction [[Probenecid co-treated with 1-Methyl-4-phenyl-1,2,3,6-tetrahydropyridine] results in increased microglial cell activation], in Putamen (PMID 25064079)
- Trehalose inhibits the reaction [[Probenecid co-treated with 1-Methyl-4-phenyl-1,2,3,6-tetrahydropyridine] results in increased microglial cell activation], in Pars Compacta (PMID 25064079)
- Vincamine inhibits the reaction [[1-Methyl-4-phenyl-1,2,3,6-tetrahydropyridine results in increased microglial cell activation] which results in increased expression of IBA1 protein], in Substantia Nigra, Microglia (PMID 38629493)
- 1-Methyl-4-phenyl-1,2,3,6-tetrahydropyridine results in increased microglial cell migration, in Substantia Nigra (PMID 30195017)
- TGM2 protein affects the reaction [1-Methyl-4-phenyl-1,2,3,6-tetrahydropyridine results in increased microglial cell migration], in Substantia Nigra (PMID 30195017)
- 1-Methyl-4-phenyl-1,2,3,6-tetrahydropyridine results in decreased mitochondrial respiratory chain complex I assembly, in Mesencephalon, Mitochondria (PMID 29371327)
- FMC1 gene mutant form inhibits the reaction [1-Methyl-4-phenyl-1,2,3,6-tetrahydropyridine results in decreased mitochondrial respiratory chain complex I assembly], in Mesencephalon, Mitochondria (PMID 29371327)
- 1-Methyl-4-phenyl-1,2,3,6-tetrahydropyridine affects motor behavior (PMID 33472166)
- 1-Methyl-4-phenyl-1,2,3,6-tetrahydropyridine results in decreased motor behavior, in Brain (PMID 31119595)
- GDNF protein promotes the reaction [Sodium Benzoate inhibits the reaction [1-Methyl-4-phenyl-1,2,3,6-tetrahydropyridine results in decreased motor behavior]], in Brain (PMID 31119595)
- Sodium Benzoate inhibits the reaction [1-Methyl-4-phenyl-1,2,3,6-tetrahydropyridine results in decreased motor behavior], in Brain (PMID 31119595)
- STUB1 protein inhibits the reaction [1-Methyl-4-phenyl-1,2,3,6-tetrahydropyridine affects motor behavior] (PMID 33472166)
- 1-Methyl-4-phenyl-1,2,3,6-tetrahydropyridine results in decreased multicellular organismal iron ion homeostasis, in Serum (PMID 25968939)
- [1-Methyl-4-phenyl-1,2,3,6-tetrahydropyridine results in decreased multicellular organismal iron ion homeostasis] which results in increased abundance of Iron, in Serum (PMID 25968939)
- [ginkgetin binds to Iron] inhibits the reaction [1-Methyl-4-phenyl-1,2,3,6-tetrahydropyridine results in decreased multicellular organismal iron ion homeostasis], in Serum (PMID 25968939)
- [ginkgetin binds to Iron] inhibits the reaction [[1-Methyl-4-phenyl-1,2,3,6-tetrahydropyridine results in decreased multicellular organismal iron ion homeostasis] which results in increased abundance of Iron], in Serum (PMID 25968939)
- ginkgetin inhibits the reaction [1-Methyl-4-phenyl-1,2,3,6-tetrahydropyridine results in decreased multicellular organismal iron ion homeostasis], in Serum (PMID 25968939)
- ginkgetin inhibits the reaction [[1-Methyl-4-phenyl-1,2,3,6-tetrahydropyridine results in decreased multicellular organismal iron ion homeostasis] which results in increased abundance of Iron], in Serum (PMID 25968939)
- 1-Methyl-4-phenyl-1,2,3,6-tetrahydropyridine affects musculoskeletal movement, in Body Regions (PMID 31351185)
- IL17A protein promotes the reaction [1-Methyl-4-phenyl-1,2,3,6-tetrahydropyridine affects musculoskeletal movement], in Body Regions (PMID 31351185)
- 1-Methyl-4-phenyl-1,2,3,6-tetrahydropyridine results in decreased NADH dehydrogenase (ubiquinone) activity, in Brain, Mitochondria (PMID 23562983)
- 1-Methyl-4-phenyl-1,2,3,6-tetrahydropyridine results in decreased NADH dehydrogenase (ubiquinone) activity, in Corpus Striatum (PMID 10961998)
- Levodopa inhibits the reaction [1-Methyl-4-phenyl-1,2,3,6-tetrahydropyridine results in decreased NADH dehydrogenase (ubiquinone) activity], in Brain, Mitochondria (PMID 23562983)
- tetrakis(N-methyl-4-pyridiniumyl)porphine manganese(III) complex inhibits the reaction [1-Methyl-4-phenyl-1,2,3,6-tetrahydropyridine results in decreased NADH dehydrogenase (ubiquinone) activity], in Brain, Mitochondria (PMID 23562983)
- 1,2-Dihydroxybenzene-3,5-Disulfonic Acid Disodium Salt inhibits the reaction [1-Methyl-4-phenyl-1,2,3,6-tetrahydropyridine results in increased necrotic cell death], in CA3 Region, Hippocampal, Pyramidal Cells (PMID 33368846)
- 1-Methyl-4-phenyl-1,2,3,6-tetrahydropyridine results in increased necrotic cell death, in CA3 Region, Hippocampal, Pyramidal Cells (PMID 33368846)
- Levodopa inhibits the reaction [1-Methyl-4-phenyl-1,2,3,6-tetrahydropyridine results in increased necrotic cell death], in CA3 Region, Hippocampal, Pyramidal Cells (PMID 33368846)
- 1-Methyl-4-phenyl-1,2,3,6-tetrahydropyridine results in increased negative regulation of blood-brain barrier permeability, in Mesencephalon, Blood-Brain Barrier (PMID 31351185)
- IL17A protein promotes the reaction [1-Methyl-4-phenyl-1,2,3,6-tetrahydropyridine results in increased negative regulation of blood-brain barrier permeability], in Mesencephalon, Blood-Brain Barrier (PMID 31351185)
- 1-Methyl-4-phenyl-1,2,3,6-tetrahydropyridine results in increased negative regulation of gastric emptying, in Stomach (PMID 31187328)
- 1-Methyl-4-phenyl-1,2,3,6-tetrahydropyridine results in increased negative regulation of locomotion involved in locomotory behavior (PMID 23943375, 34808223)
- 1-Methyl-4-phenyl-1,2,3,6-tetrahydropyridine results in increased negative regulation of locomotion involved in locomotory behavior, in Musculoskeletal System (PMID 35104500)
- atractylon inhibits the reaction [1-Methyl-4-phenyl-1,2,3,6-tetrahydropyridine results in increased negative regulation of locomotion involved in locomotory behavior], in Musculoskeletal System (PMID 35104500)
- geraniol inhibits the reaction [1-Methyl-4-phenyl-1,2,3,6-tetrahydropyridine results in increased negative regulation of locomotion involved in locomotory behavior] (PMID 23943375)
- Melatonin inhibits the reaction [1-Methyl-4-phenyl-1,2,3,6-tetrahydropyridine results in increased negative regulation of locomotion involved in locomotory behavior] (PMID 34808223)
- Pramipexole inhibits the reaction [1-Methyl-4-phenyl-1,2,3,6-tetrahydropyridine results in increased negative regulation of locomotion involved in locomotory behavior], in Musculoskeletal System (PMID 35104500)
- 1-Methyl-4-phenyl-1,2,3,6-tetrahydropyridine results in increased negative regulation of mitochondrial electron transport, NADH to ubiquinone, in Mesencephalon (PMID 29371327)
- FMC1 gene mutant form inhibits the reaction [1-Methyl-4-phenyl-1,2,3,6-tetrahydropyridine results in increased negative regulation of mitochondrial electron transport, NADH to ubiquinone], in Mesencephalon (PMID 29371327)
- 1-Methyl-4-phenyl-1,2,3,6-tetrahydropyridine results in increased negative regulation of nitric oxide biosynthetic process, in Stomach (PMID 31187328)
- 1-Methyl-4-phenyl-1,2,3,6-tetrahydropyridine results in increased negative regulation of nitric oxide biosynthetic process, in Colon (PMID 31187328)
- 1-Methyl-4-phenyl-1,2,3,6-tetrahydropyridine affects negative regulation of phosphatidylinositol 3-kinase signaling, in Brain (PMID 23911879)
- 2,3,5,4'-tetrahydroxystilbene 2-O-glucopyranoside inhibits the reaction [1-Methyl-4-phenyl-1,2,3,6-tetrahydropyridine affects negative regulation of phosphatidylinositol 3-kinase signaling], in Brain (PMID 23911879)
- 1-Methyl-4-phenyl-1,2,3,6-tetrahydropyridine results in increased negative regulation of protein homodimerization activity, in Stomach (PMID 31187328)
- 1-Methyl-4-phenyl-1,2,3,6-tetrahydropyridine results in increased negative regulation of protein homodimerization activity, in Colon (PMID 31187328)
- [1-Methyl-4-phenyl-1,2,3,6-tetrahydropyridine results in increased negative regulation of protein homodimerization activity] which results in decreased activity of NOS1 protein, in Stomach (PMID 31187328)
- [1-Methyl-4-phenyl-1,2,3,6-tetrahydropyridine results in increased negative regulation of protein homodimerization activity] which results in decreased activity of NOS1 protein, in Colon (PMID 31187328)
- 1-Methyl-4-phenyl-1,2,3,6-tetrahydropyridine affects negative regulation of protein kinase B signaling, in Brain (PMID 23911879)
- 2,3,5,4'-tetrahydroxystilbene 2-O-glucopyranoside inhibits the reaction [1-Methyl-4-phenyl-1,2,3,6-tetrahydropyridine affects negative regulation of protein kinase B signaling], in Brain (PMID 23911879)
- 1-Methyl-4-phenyl-1,2,3,6-tetrahydropyridine results in increased neuron apoptotic process, in Brain, Neurons (PMID 36435477)
- 1-Methyl-4-phenyl-1,2,3,6-tetrahydropyridine results in increased neuron apoptotic process, in Mesencephalon, Neurons (PMID 37741537)
- 3-Hydroxybutyric Acid inhibits the reaction [1-Methyl-4-phenyl-1,2,3,6-tetrahydropyridine results in increased neuron apoptotic process], in Brain, Neurons (PMID 36435477)
- ferrostatin-1 inhibits the reaction [1-Methyl-4-phenyl-1,2,3,6-tetrahydropyridine results in increased neuron apoptotic process], in Brain, Neurons (PMID 36435477)
- IKBKB gene mutant form inhibits the reaction [[manganese chloride results in increased abundance of Manganese] promotes the reaction [1-Methyl-4-phenyl-1,2,3,6-tetrahydropyridine results in increased neuron apoptotic process]], in Neostriatum, Neurons (PMID 32692843)
- IKBKB gene mutant form inhibits the reaction [[manganese chloride results in increased abundance of Manganese] promotes the reaction [1-Methyl-4-phenyl-1,2,3,6-tetrahydropyridine results in increased neuron apoptotic process]], in Globus Pallidus, Neurons (PMID 32692843)
- [manganese chloride results in increased abundance of Manganese] promotes the reaction [1-Methyl-4-phenyl-1,2,3,6-tetrahydropyridine results in increased neuron apoptotic process], in Neostriatum, Neurons (PMID 32692843)
